Class: enzyme

Ligands:
- AMG-900 (inhibitor, inhibition, family selective; pIC50 8.4; human; PMID 20935223)
- AT-9283 (inhibitor, inhibition; pIC50 8.5; human; PMID 19143567)
- BX-795 (inhibitor, inhibition; pIC50 7.5; human; PMID 19307177)
- Cdk2 inhibitor IV (inhibitor, inhibition, non-selective; pIC50 7.5; human; PMID 30234987)
- GSK1070916 (inhibitor, inhibition, selective; pKi 9.4; human; PMID 20420387)
- GSK2334470 (inhibitor, inhibition; pIC50 5.5; human; PMID 21341675)
- GSK2646264 (inhibitor, inhibition; pIC50 4.6; human; PMID 30249354)
- JNJ-7706621 (inhibitor, inhibition; pIC50 7.9; human; PMID 30234987)
- KW-2449 (inhibitor, inhibition; pIC50 7.3; human; PMID 19541823)
- MK-5108 (inhibitor, inhibition; pIC50 7.8; human; PMID 20053775)
- MLN-8054 (inhibitor, inhibition; pIC50 8.0; human; PMID 19402633)
- NIK inhibitor 12f (inhibitor, inhibition; pIC50 7.4; human; PMID 32479083)
- SNS-314 (inhibitor, inhibition, selective; pIC50 7.5; human; PMID 18678489)
- SU6656 (inhibitor, inhibition; pIC50 7.7; human; PMID 17850214)
- TAK-632 (inhibitor, inhibition; pIC50 7.2; human; PMID 23906342)
- VIC 1911 (inhibitor, inhibition; pIC50 6.8; human)
- XMD-12 (inhibitor, inhibition; pIC50 7.7; human; PMID 21992004)
- ZM447439 (inhibitor, inhibition; pIC50 7.0; human; PMID 12719470)
- aurora kinase inhibitor II (inhibitor, inhibition; pIC50 5.9; human; PMID 18077363)
- barasertib (inhibitor, inhibition, selective; pIC50 9.4; human; PMID 17495131)
- barasertib-hQPA (inhibitor, inhibition, selective; pIC50 9.0; human; This data refers to Compound 7 in Table 7 of the listed reference.; PMID 19320489)
- barasertib-hQPA (inhibitor, inhibition; pKd 8.3; human; PMID 22037378)
- cenisertib (inhibitor, inhibition; pIC50 7.3; human; PMID 22695126)
- cenisertib (inhibitor, inhibition; pIC50 8.1; human)
- compound 1 [PMID: 21742770] (inhibitor, inhibition; pIC50 8.6; human; PMID 23256033)
- compound 10 [PMID: 19402633] (inhibitor, inhibition; pIC50 5.5; human; PMID 19402633)
- compound 25 [PMID: 20855207] (inhibitor, inhibition; pIC50 7.9; human; PMID 20855207)
- compound 38 [PMID: 20817473] (inhibitor, inhibition; pIC50 7.3; human; PMID 20817473)
- compound 46 [PMID: 16451062] (inhibitor, inhibition, selective; pIC50 8.1; human; PMID 16451062)
- danusertib (inhibitor, inhibition; pIC50 7.1; human; PMID 17125279)
- dubermatinib (inhibitor, inhibition; pIC50 7.9; human; PMID 22247788)
- hesperadin (inhibitor, inhibition; pIC50 6.6; human; PMID 12707311)
- ibcasertib (inhibitor, inhibition; pIC50 8.1; human; PMID 28004478)
- ilorasertib (inhibitor, inhibition; pIC50 8.1; human; PMID 22935731)
- mobinitinib (inhibitor, inhibition; pKd 7.2; human; PMID 30953752)
- tinengotinib (inhibitor, inhibition; pIC50 8.5; human)
- tozasertib (inhibitor, inhibition, family selective; pKi 7.7; human; PMID 14981513)

Target: aurora kinase B
Family: Aurora kinase (Aur) family
Genes: human AURKB; mouse Aurkb; rat Aurkb